A KEGG ortholog group

Reactions catalysed
  (R)-2-Hydroxybutane-1,2,4-tricarboxylate <=> (Z)-But-1-ene-1,2,4-tricarboxylate + H2O (R03444)
  Homoisocitrate <=> (Z)-But-1-ene-1,2,4-tricarboxylate + H2O (R04371)
  (R)-2-Hydroxybutane-1,2,4-tricarboxylate <=> Homoisocitrate (R09720)
  (R)-(Homo)2-citrate <=> (-)-threo-Iso(homo)2-citrate (R10391)
  (R)-(Homo)2-citrate <=> cis-(Homo)2-aconitate + H2O (R10392)
  cis-(Homo)2-aconitate + H2O <=> (-)-threo-Iso(homo)2-citrate (R10393)
  (R)-(Homo)3-citrate <=> (-)-threo-Iso(homo)3-citrate (R10394)
  (R)-(Homo)3-citrate <=> cis-(Homo)3-aconitate + H2O (R10395)
  cis-(Homo)3-aconitate + H2O <=> (-)-threo-Iso(homo)3-citrate (R10396)

Pathways
  Lysine biosynthesis (map00300)
  Methane metabolism (map00680)
  Metabolic pathways (map01100)
  Biosynthesis of secondary metabolites (map01110)
  Microbial metabolism in diverse environments (map01120)
  2-Oxocarboxylic acid metabolism (map01210)
  Biosynthesis of amino acids (map01230)
  Biosynthesis of cofactors (map01240)

Modules
  Lysine biosynthesis, 2-oxoglutarate => 2-oxoadipate (M00433)
  2-Oxocarboxylic acid chain extension, 2-oxoglutarate => 2-oxoadipate => 2-oxopimelate => 2-oxosuberate (M00608)

Functional classification
  Enzymes > 4. Lyases > 4.2  Carbon-oxygen lyases > 4.2.1  Hydro-lyases > 4.2.1.114  methanogen homoaconitase
  Enzymes of 2-oxocarboxylic acid metabolism [br01601.html] > 2-Oxoacid chain elongation

Name of this ortholog: methanogen homoaconitase large subunit
KEGG ortholog K16792
Symbol: aksD
EC: 4.2.1.114

Cross-references
  COG: COG0065

References
  Drevland RM et al. Methanogen homoaconitase catalyzes both hydrolyase reactions in coenzyme B biosynthesis. J Biol Chem 283:28888-96 (2008) doi:10.1074/jbc.M802159200
